Slc40a1 (MGI:MGI:1315204)
GO-CAM causal activity model. Organism: Mus musculus.

Annotated activities:
- Slc40a1 has iron ion transmembrane transporter activity [direct assay: PMID 10828623]
- Slc40a1 acts causally upstream of or within multicellular organismal-level iron ion homeostasis [mutant phenotype: PMID 15342464, PMID 19596281]
- Slc40a1 acts causally upstream of or within positive regulation of transcription by RNA polymerase II (input Il7; input Il7r) [genetic interaction: PMID 20530874]
- Slc40a1 acts causally upstream of or within iron ion transport [direct assay: PMID 10828623]
- Slc40a1 acts causally upstream of or within spleen trabecula formation (results in formation of anatomical entity spleen trabeculum) [mutant phenotype: PMID 15342464]
- Slc40a1 acts causally upstream of or within negative regulation of apoptotic process [mutant phenotype: PMID 15342464]
- Slc40a1 acts causally upstream of or within lymphocyte homeostasis [mutant phenotype: PMID 15888661]
- Slc40a1 acts causally upstream of or within endothelium development [mutant phenotype: PMID 15342464]
- Slc40a1 acts causally upstream of or within spleen development (results in development of spleen) [mutant phenotype: PMID 15342464]
- Slc40a1 acts causally upstream of or within iron ion transmembrane transport (occurs in erythroblast) [genetic interaction: PMID 21700773]
- Slc40a1 has protein binding; input Stat3; occurs in macrophage [physical interaction: PMID 20530874]
Other statements:
- Slc40a1 (located in plasma membrane (part of erythroblast)) [direct assay: PMID 21700773]
- Slc40a1 (located in plasma membrane (part of macrophage)) [direct assay: PMID 16081696]
- Slc40a1 (located in synaptic vesicle (part of Purkinje cell)) [direct assay: PMID 14972659]